Reaction: beta-nicotinamide D-riboside + a quinol = Quinone + 1-(beta-D-ribofuranosyl)-1,4-dihydronicotinamide
Not balanced or not checked.
Compounds:
- beta-nicotinamide D-riboside (MNXM1101283; chebi:15927), C11H15N2O5, charge 1, SMILES NC(=O)C1=C[N+]([C@@H]2O[C@H](CO)[C@@H](O)[C@H]2O)=CC=C1
- a quinol (MNXM4100; metacycM:Reduced-Quinones), C6H2O2*4, charge 0, SMILES [*]C1=C([*])C(O)=C([*])C([*])=C1O
- Quinone (MNXM1776; keggC:C15602)
- 1-(beta-D-ribofuranosyl)-1,4-dihydronicotinamide (MNXM6592; chebi:55458), C11H16N2O5, charge 0, SMILES NC(=O)C1=CN([C@@H]2O[C@H](CO)[C@@H](O)[C@H]2O)C=CC1

The same reaction in each source database:
- KEGG: 1-(beta-D-Ribofuranosyl)-1,4-dihydronicotinamide + Quinone <=> Nicotinamide-beta-riboside + Hydroquinone

Names: 1-(beta-D-ribofuranosyl)-1,4-dihydronicotinamide:quinone oxidoreductase; ribosyldihydronicotinamide dehydrogenase (quinone)
EC numbers: 1.10.5.1 (ribosyldihydronicotinamide dehydrogenase (quinone))
Source identifiers: KEGG R07361
MetaNetX MNXR111022
